Organism: Homo sapiens

Steps:

1. Defective B4GALT7 does not transfer Gal to xylosyl-unit of the tetrasaccharide linker
Failed reaction: it does not take place, and no products form. Normal inputs: UDP-Gal + (Xyl)1 (Ser)1
Location: Golgi lumen
Defective catalyst: B4GALT7 mutants [Golgi membrane], lacking its normal xylosylprotein 4-beta-galactosyltransferase activity (EC 2.4.1.133)
Beta 1,4 galactosyltransferase 7 (B4GALT7) adds galactose (Gal) to beta-xyloside in a beta-1,4-linkage creating the second unit in the tetrasaccharide linker sequence in proteoglycans, the precursor required for extension of glycosaminoglycan (GAG) chains (Almeida et al. 1999). Defects in B4GALT7 does not transfer Gal to the xylosyl-unit and therefore the tetrasaccharide linker sequence necessary for extension of the GAG chain cannot be completed, affecting GAG synthesis and causing Ehlers Danlos syndrome progeroid type (EDSP) (MIM:130070) (Okajima et al. 1999, Miyake et al. 2014). Mutations causing EDSP are A186D, L206P and R270C (Okajima et al. 1999, Almeida et al. 1999, Bui et al. 2010, Faiyaz-Ul-Haque et al. 2004).
Where:
  UDP-Gal = UDP-alpha-D-galactose(2-)
  (Xyl)1 (Ser)1 = any of XylS-AGRN(30-2068), XylS-GPC1, XylS-GPC2, XylS-GPC3(25-?), XylS-GPC4, XylS-GPC5(25-?), XylS-GPC6, XylS-HSPG2(22-4391), XylS-SDC1, XylS-SDC2, XylS-SDC3, XylS-SDC4, XylS-BCAN, XylS-BGN, XylS-CSPG4, XylS-CSPG5, XylS-DCN, XylS-NCAN, XylS-VCAN
  XylS-AGRN(30-2068): with O-xylosyl-L-serine
  XylS-GPC1: with O-xylosyl-L-serine
  XylS-GPC2: with O-xylosyl-L-serine
  XylS-GPC3(25-?): with O-xylosyl-L-serine
  XylS-GPC4: with O-xylosyl-L-serine
  XylS-GPC5(25-?): with O-xylosyl-L-serine
  XylS-GPC6: with O-xylosyl-L-serine
  XylS-HSPG2(22-4391): with O-xylosyl-L-serine
  XylS-SDC1: with O-xylosyl-L-serine
  XylS-SDC2: with O-xylosyl-L-serine
  XylS-SDC3: with O-xylosyl-L-serine
  XylS-SDC4: with O-xylosyl-L-serine
  XylS-BCAN: with O-xylosyl-L-serine
  XylS-BGN: with O-xylosyl-L-serine
  XylS-CSPG4: with O-xylosyl-L-serine
  XylS-CSPG5: with O-xylosyl-L-serine
  XylS-DCN: with O-xylosyl-L-serine
  XylS-NCAN: with O-xylosyl-L-serine
  XylS-VCAN: with O-xylosyl-L-serine
  B4GALT7 mutants = any of B4GALT7 A186D, B4GALT7 L206P, B4GALT7 R270C
PMID: 24443026, 10473568, 15211654, 10506123, 20691685

Genes (20): AGRN, B4GALT7, BCAN, BGN, CSPG4, CSPG5, DCN, GPC1, GPC2, GPC3, GPC4, GPC5, GPC6, HSPG2, NCAN, SDC1, SDC2, SDC3, SDC4, VCAN

Pathway: Defective B4GALT7 causes EDS, progeroid type
Reactome R-HSA-3560783

Parent pathway: Diseases associated with glycosaminoglycan metabolism

Ehlers–Danlos syndrome (EDS) is a group of inherited connective tissue disorders, caused by a defect in the synthesis of collagen types I or III. Abnormal collagen renders connective tissues more elastic. The severity of the mutation can vary from mild to life-threatening. There is no cure and treatment is supportive, including close monitoring of the digestive, excretory and particularly the cardiovascular systems. Defective B4GALT7, a galactosyltransferase important in proteoglycan synthesis, causes the progeroid variant of EDS (MIM:130070). Features include an aged appearance, developmental delay, short stature, generalized osteopenia, defective wound healing, hypermobile joints, hypotonic muscles, and loose but elastic skin (Okajima et al. 1999).
PMID: 10506123